Regulon: serC regulon
Species: Oceanicola batsensis HTCC2597
Database: RegPrecise 3
Biological process: Serine biosynthesis
Regulator family: RF00517
Regulog: serC - Rhodobacterales
Regulator type: RNA regulatory element
Size: 2 genes in 1 operons
Method: comparative genomics reconstruction; positions are relative to the first gene's start codon

Regulated operons:
- serC-serA. Element: GCGGCGGGACACCCC... at -53 (score 63). Genes: serC (OB2597_14536): Phosphoserine aminotransferase (EC 2.6.1.52); serA (OB2597_14531): D-3-phosphoglycerate dehydrogenase (EC 1.1.1.95).
